Organisms with evidence: Arabidopsis thaliana
Source: PlantCyc 17.0

Reaction steps:
1. 5-amino-1-(5-phospho-β-D-ribosyl)imidazole + CO2 <=> 2 H+ + 5-amino-1-(5-phospho-D-ribosyl)imidazole-4-carboxylate (EC 4.1.1.21)
   no enzyme is linked to this step in the database
2. ATP + 5-amino-1-(5-phospho-D-ribosyl)imidazole-4-carboxylate + L-aspartate => H+ + ADP + phosphate + 5'-phosphoribosyl-4-(N-succinocarboxamide)-5-aminoimidazole (EC 6.3.2.6)
   enzyme: phosphoribosylaminoimidazolesuccinocarboxamide synthase [Arabidopsis thaliana], encoded by AT3G21110; evidence: PMID 8938402. Note: The cDNA encoding phosphoribosylaminoimidazole-succinocarboxamide synthase (syn. SAICAR synthetase) has been identified, isolated and partially characterized from Arabidopsis thaliana. The enzyme catalyzes, under ATP consumption, the aspartate addition at the α-amino group of 4-carboxyaminoimidazole ribonucleotide (CAIR) to form 5'-phosphoribosyl-4-(N-succinocarboxamide)-5-aminoimidazole (SAICAR) which was demonstrated by the complementation of a SAICAR synthetase deficient E. coli strain. The expression of the gene was strongest in flowers, followed by stem, root and leaves and almost absent in siliques and pollen. It could be demonstrated that the encoding gene (At3g21110, AtPURC, PUR7) expression correlates with actively dividing tissues such as meristems and is responsive to growth hormones.
3. 5'-phosphoribosyl-4-(N-succinocarboxamide)-5-aminoimidazole => fumarate + 5-amino-1-(5-phospho-D-ribosyl)imidazole-4-carboxamide (EC 4.3.2.2)
   no enzyme is linked to this step in the database
4. an N10-formyltetrahydrofolate + 5-amino-1-(5-phospho-D-ribosyl)imidazole-4-carboxamide <=> a tetrahydrofolate + 5-formamido-1-(5-phospho-D-ribosyl)-imidazole-4-carboxamide (EC 2.1.2.3)
   no enzyme is linked to this step in the database
5. 5-formamido-1-(5-phospho-D-ribosyl)-imidazole-4-carboxamide <=> IMP + H2O (EC 3.5.4.10)
   no enzyme is linked to this step in the database

Genes (1): AT3G21110

Pathway name: inosine-5'-phosphate biosynthesis II

Identifier: PWY-6124
Pathway class: Inosine-5'-phosphate Biosynthesis
Part of: superpathway of purine nucleotides de novo biosynthesis I
Linked pathways: 5-amino-1-(5-phospho-β-D-ribosyl)imidazole -> 5-Aminoimidazole Ribonucleotide Biosynthesis

Summary:
Summary from MetaCyc: De novo biosynthesis of purines starts with the synthesis of IMP, which can be converted to all other purines. In the bacterium Escherichia coli IMP is synthesized from 5-amino-1-(5-phospho-β-D-ribosyl)imidazole in 6 steps (see inosine-5'-phosphate biosynthesis I). In eukaryotes the pathway consists of only 5 steps. The difference is in the first two steps, which are replaced in eukaryotes with a single reaction. The first 3 steps of this pathway are catalyzed in the yeast Saccharomyces cerevisiae by individual enzymes, while the last two steps are catalyzed by a single multifunctional enzyme|. Saccharomyces cerevisiae possesses two isozymes of the multifunctional enzyme, encoded by the ADE16 and ADE17 genes. While these isozymes are indistinguishable with respect to activity, cellular location and subunit structure, they do differ in expression levels, and Ade17 is the major isozyme, accounting for approximately 90% activity[PMID 10877846, 9143321].
